NPHS1 (Homo sapiens): relations recorded in PhosphoSitePlus

NPHS1 has its phosphorylation controlled by PRKCA [PMID 21321125]; SRC [PMID 16968782, 19882202, 21695412, 22718751, 25404734, 27033705 and 1 more]; YES1 [PMID 16968782, 19882202, 21695412, 22718751, 25404734, 27033705 and 1 more].